Reaction: acetylated Chitosan + H2O = acetate + Chitosan
Not balanced or not checked.

The same reaction in each source database:
- SABIO-RK: H2O + acetylated Chitosan = Acetate + Chitosan

Names: peptidoglycan-N-acetylglucosamine deacetylase
EC numbers: 3.5.1.104 (peptidoglycan-N-acetylglucosamine deacetylase)
Source identifiers: SABIO-RK 14214
MetaNetX MNXR172110
